Pathway: pentose phosphate pathway
Organism: Saccharomyces cerevisiae (strain ATCC 204508 / S288c) (Baker's yeast)

Class: Carbohydrate degradation

Member: Transketolase 1, gene TKL1 (YPR074C), UniProt P23254, EC 2.2.1.1
  D-sedoheptulose 7-phosphate + D-glyceraldehyde 3-phosphate = aldehydo-D-ribose 5-phosphate + D-xylulose 5-phosphate [RHEA:10508] PMID:8144674, PMID:8521838, PMID:8999873
  Cofactors: Mg(2+), Ca(2+), Mn(2+), Co(2+), thiamine diphosphate
  Evidence for the pathway: curator inference
Member: Transketolase 2, gene TKL2 (YBR117C), UniProt P33315, EC 2.2.1.1
  D-sedoheptulose 7-phosphate + D-glyceraldehyde 3-phosphate = aldehydo-D-ribose 5-phosphate + D-xylulose 5-phosphate [RHEA:10508]
  Cofactors: Mg(2+), Ca(2+), Mn(2+), Co(2+), thiamine diphosphate
  Function: Catalyzes the transfer of a two-carbon ketol group from a ketose donor to an aldose acceptor, via a covalent intermediate with the cofactor thiamine pyrophosphate (By similarity). Thus, catalyzes the reversible transfer of a two-carbon ketol group from sedoheptulose-7-phosphate to glyceraldehyde-3-phosphate, producing xylulose-5-phosphate and ribose-5-phosphate (By similarity).
  Evidence for the pathway: curator inference

Sub-pathway: D-ribose 5-phosphate from D-ribulose 5-phosphate (non-oxidative stage)
Step 1 of 1: Ribose-5-phosphate isomerase, gene RKI1 (YOR095C), UniProt Q12189, EC 5.3.1.6
  aldehydo-D-ribose 5-phosphate = D-ribulose 5-phosphate [RHEA:14657] PMID:8929392

Sub-pathway: D-glyceraldehyde 3-phosphate and beta-D-fructose 6-phosphate from D-ribose 5-phosphate and D-xylulose 5-phosphate (non-oxidative stage)
Step 2 of 3: Transaldolase NQM1, gene NQM1 (YGR043C), UniProt P53228, EC 2.2.1.2
  D-sedoheptulose 7-phosphate + D-glyceraldehyde 3-phosphate = D-erythrose 4-phosphate + beta-D-fructose 6-phosphate [RHEA:17053] PMID:18831051
  Function: Transaldolase involved in the non-oxidative phase in the pentose phosphate pathway. Catalyzes the reversible conversion of sedoheptulose-7-phosphate and D-glyceraldehyde 3-phosphate into erythrose-4-phosphate and beta-D-fructose 6-phosphate. Transaldolase is important for the balance of metabolites in the pentose-phosphate pathway.
Step 2 of 3: Transaldolase, gene TAL1 (YLR354C), UniProt P15019, EC 2.2.1.2
  D-sedoheptulose 7-phosphate + D-glyceraldehyde 3-phosphate = D-erythrose 4-phosphate + beta-D-fructose 6-phosphate [RHEA:17053] PMID:2185015, PMID:8109173
  Function: Transaldolase involved in the non-oxidative phase in the pentose phosphate pathway. Catalyzes the reversible conversion of sedoheptulose-7-phosphate and D-glyceraldehyde 3-phosphate into erythrose-4-phosphate and beta-D-fructose 6-phosphate. Transaldolase is important for the balance of metabolites in the pentose-phosphate pathway.
  Evidence for the pathway: curator inference (PMID:2185015)

Sub-pathway: D-ribulose 5-phosphate from D-glucose 6-phosphate (oxidative stage)
Step 1 of 3: Glucose-6-phosphate 1-dehydrogenase, gene ZWF1 (YNL241C), UniProt P11412, EC 1.1.1.49
  D-glucose 6-phosphate + NADP(+) = 6-phospho-D-glucono-1,5-lactone + NADPH + H(+) [RHEA:15841]
  Function: Catalyzes the rate-limiting step of the oxidative pentose-phosphate pathway, which represents a route for the dissimilation of carbohydrates besides glycolysis. The main function of this enzyme is to provide reducing power (NADPH) and pentose phosphates for fatty acid and nucleic acid synthesis (By similarity).
  Evidence for the pathway: by similarity
Step 2 of 3: 6-phosphogluconolactonase 3, gene SOL3 (YHR163W), UniProt P38858, EC 3.1.1.31
  6-phospho-D-glucono-1,5-lactone + H2O = 6-phospho-D-gluconate + H(+) [RHEA:12556] PMID:15454531
  Location: Cytoplasm. Nucleus
  Function: Hydrolysis of 6-phosphogluconolactone to 6-phosphogluconate.
Step 2 of 3: 6-phosphogluconolactonase 4, gene SOL4 (YGR248W), UniProt P53315, EC 3.1.1.31
  6-phospho-D-glucono-1,5-lactone + H2O = 6-phospho-D-gluconate + H(+) [RHEA:12556] PMID:15454531
  Location: Cytoplasm
  Evidence for the pathway: experimental (PMID:15454531)
Step 3 of 3: 6-phosphogluconate dehydrogenase, decarboxylating 1, gene GND1 (YHR183W), UniProt P38720, EC 1.1.1.44
  6-phospho-D-gluconate + NADP(+) = D-ribulose 5-phosphate + CO2 + NADPH [RHEA:10116] PMID:17570834
  Location: Cytoplasm
Step 3 of 3: 6-phosphogluconate dehydrogenase, decarboxylating 2, gene GND2 (YGR256W), UniProt P53319, EC 1.1.1.44
  6-phospho-D-gluconate + NADP(+) = D-ribulose 5-phosphate + CO2 + NADPH [RHEA:10116]

Sub-pathway: D-xylulose 5-phosphate from D-ribulose 5-phosphate (non-oxidative stage)
Step 1 of 1: Ribulose-phosphate 3-epimerase, gene RPE1 (YJL121C), UniProt P46969, EC 5.1.3.1
  D-ribulose 5-phosphate = D-xylulose 5-phosphate [RHEA:13677]
  Cofactors: Co(2+), Fe(2+), Mn(2+), Zn(2+)
  Location: Cytoplasm
